# DPYD substrate
KEGG drug group DG02984

## Class
- Metabolizing enzyme substrate

## Members
- Fluorouracil
- D00584  Fluorouracil (JP19/USP/INN)  <JP/US>
- D07974  Fluorouracil sodium salt
